MNXR149936: R07473

Reaction: 3-dehydro-6-deoxoteasterone (MNXM732213) = 6-deoxotyphasterol (MNXM732428)
Not balanced or not checked.
Compounds:
- 3-dehydro-6-deoxoteasterone (MNXM732213; chebi:20710), C28H48O3, charge 0, SMILES CC(C)[C@H](C)[C@@H](O)[C@H](O)[C@@H](C)[C@H]1CC[C@H]2[C@@H]3CC[C@H]4CC(=O)CC[C@]4(C)[C@H]3CC[C@]12C
- 6-deoxotyphasterol (MNXM732428; chebi:20717), C28H50O3, charge 0, SMILES CC(C)[C@H](C)[C@@H](O)[C@H](O)[C@@H](C)[C@H]1CC[C@H]2[C@@H]3CC[C@H]4C[C@H](O)CC[C@]4(C)[C@H]3CC[C@]12C

The same reaction in each source database:
- ModelSEED rxn07305 (R07473): 2 H+ + 3-Dehydro-6-deoxoteasterone = 6-Deoxotyphasterol
- ModelSEED rxn32823 (RXN-776; rxn1286_x): 2 H+ + 3-Dehydro-6-deoxoteasterone = 6-Deoxotyphasterol
- ModelSEED rxn33049 (RXN-776; rxn1286_r): 2 H+ + 3-Dehydro-6-deoxoteasterone = 6-Deoxotyphasterol
- ModelSEED rxn33054 (RXN-776; rxn1286_g): 2 H+ + 3-Dehydro-6-deoxoteasterone = 6-Deoxotyphasterol
